Halothane
Mus musculus, Comparative Toxicogenomics Database, MeSH D006221

Halothane results in increased expression of mRNA:
- Bax, Bcl2l11, Ddit3, Fkbp1a, Fkbp1b, Hmox1, Homer1, Itgam, Itpr1, Itpr3, Ly6g, Ryr1, Vcam1 (PMID 32795494)
- Cxcl1, Cxcl2, Icam1, Il1b, Il6, Tnf (PMID 21501669)
- Mapk14, Stat3 (PMID 24598351)
- S100a8, S100a9 (PMID 24747151)

Halothane results in increased expression of protein:
- Cd69, Hmgb1, Ifng (PMID 21245496)
- Cxcl2, Il17a (PMID 19633216)
- Cxcl1 (PMID 22157104)
- Gpt (PMID 24598351)

Halothane results in decreased expression of protein:
- Mapk14 (PMID 24598351)

Halothane results in decreased expression of mRNA:
- Mir106b (PMID 24598351)

Halothane affects the expression of mRNA:
- Mir21a (PMID 24598351)

Interactions in context:
- Dantrolene inhibits the reaction [Halothane results in increased expression of BAX mRNA] (PMID 32795494)
- [Ryanodine co-treated with Halothane] results in increased expression of BAX mRNA (PMID 32795494)
- Dantrolene inhibits the reaction [Halothane results in increased expression of BCL2L11 mRNA] (PMID 32795494)
- [Ryanodine co-treated with Halothane] results in increased expression of BCL2L11 mRNA (PMID 32795494)
- Estradiol inhibits the reaction [Halothane results in increased expression of CXCL1 mRNA] (PMID 21501669)
- Fulvestrant inhibits the reaction [Estradiol inhibits the reaction [Halothane results in increased expression of CXCL1 mRNA]] (PMID 21501669)
- gadolinium chloride inhibits the reaction [Progesterone promotes the reaction [Halothane results in increased expression of CXCL1 mRNA]] (PMID 22157104)
- Mifepristone inhibits the reaction [Halothane results in increased expression of CXCL1 mRNA] (PMID 22157104)
- Mifepristone inhibits the reaction [Progesterone promotes the reaction [Halothane results in increased expression of CXCL1 mRNA]] (PMID 21501669)
- Progesterone promotes the reaction [Halothane results in increased expression of CXCL1 mRNA] (PMID 21501669, 22157104)
- U 0126 inhibits the reaction [Progesterone promotes the reaction [Halothane results in increased expression of CXCL1 mRNA]] (PMID 22157104)
- Dantrolene inhibits the reaction [Halothane results in increased expression of CXCL2 mRNA] (PMID 32795494)
- Estradiol inhibits the reaction [Halothane results in increased expression of CXCL2 mRNA] (PMID 21501669)
- Fulvestrant inhibits the reaction [Estradiol inhibits the reaction [Halothane results in increased expression of CXCL2 mRNA]] (PMID 21501669)
- gadolinium chloride inhibits the reaction [[Progesterone co-treated with Halothane] results in increased expression of CXCL2 mRNA] (PMID 22157104)
- Mifepristone inhibits the reaction [Halothane results in increased expression of CXCL2 mRNA] (PMID 22157104)
- Mifepristone inhibits the reaction [Progesterone promotes the reaction [Halothane results in increased expression of CXCL2 mRNA]] (PMID 21501669)
- [Progesterone co-treated with Halothane] results in increased expression of CXCL2 mRNA (PMID 22157104)
- [Progesterone co-treated with Halothane] results in increased expression of CXCL2 protein (PMID 22157104)
- Progesterone promotes the reaction [Halothane results in increased expression of CXCL2 mRNA] (PMID 21501669)
- Ryanodine promotes the reaction [Halothane results in increased expression of CXCL2 mRNA] (PMID 32795494)
- U 0126 inhibits the reaction [[Progesterone co-treated with Halothane] results in increased expression of CXCL2 mRNA] (PMID 22157104)
- Dantrolene inhibits the reaction [Halothane results in increased expression of DDIT3 mRNA] (PMID 32795494)
- Ryanodine promotes the reaction [Halothane results in increased expression of DDIT3 mRNA] (PMID 32795494)
- Dantrolene inhibits the reaction [Halothane results in increased expression of FKBP1A mRNA] (PMID 32795494)
- Ryanodine promotes the reaction [Halothane results in increased expression of FKBP1A mRNA] (PMID 32795494)
- Dantrolene inhibits the reaction [Halothane results in increased expression of FKBP1B mRNA] (PMID 32795494)
- [Ryanodine co-treated with Halothane] results in increased expression of FKBP1B mRNA (PMID 32795494)
- Dantrolene inhibits the reaction [Halothane results in increased expression of GPT protein] (PMID 32795494)
- eritoran inhibits the reaction [Halothane results in increased expression of GPT protein] (PMID 24747151)
- Ryanodine promotes the reaction [Halothane results in increased expression of GPT protein] (PMID 32795494)
- Dantrolene inhibits the reaction [Halothane results in increased expression of HMOX1 mRNA] (PMID 32795494)
- [Ryanodine co-treated with Halothane] results in increased expression of HMOX1 mRNA (PMID 32795494)
- Dantrolene inhibits the reaction [Halothane results in increased expression of HOMER1 mRNA] (PMID 32795494)
- Ryanodine promotes the reaction [Halothane results in increased expression of HOMER1 mRNA] (PMID 32795494)
- Estradiol inhibits the reaction [Halothane results in increased expression of ICAM1 mRNA] (PMID 21501669)
- Fulvestrant inhibits the reaction [Estradiol inhibits the reaction [Halothane results in increased expression of ICAM1 mRNA]] (PMID 21501669)
- gadolinium chloride inhibits the reaction [[Progesterone co-treated with Halothane] results in increased expression of ICAM1 mRNA] (PMID 22157104)
- Mifepristone inhibits the reaction [Halothane results in increased expression of ICAM1 mRNA] (PMID 22157104)
- Mifepristone inhibits the reaction [Progesterone promotes the reaction [Halothane results in increased expression of ICAM1 mRNA]] (PMID 21501669)
- [Progesterone co-treated with Halothane] results in increased expression of ICAM1 mRNA (PMID 22157104)
- Progesterone promotes the reaction [Halothane results in increased expression of ICAM1 mRNA] (PMID 21501669)
- [U 0126 co-treated with Halothane] results in increased expression of ICAM1 mRNA (PMID 22157104)
- U 0126 inhibits the reaction [[Progesterone co-treated with Halothane] results in increased expression of ICAM1 mRNA] (PMID 22157104)
- IFNG protein results in increased susceptibility to Halothane (PMID 21245496)
- PRF1 protein affects the reaction [Halothane results in increased expression of IFNG protein] (PMID 21245496)
- TLR4 protein affects the reaction [Halothane results in increased expression of IFNG protein] (PMID 21245496)
- Estradiol inhibits the reaction [Halothane results in increased expression of IL17A protein] (PMID 21501669)
- Fulvestrant inhibits the reaction [Estradiol inhibits the reaction [Halothane results in increased expression of IL17A protein]] (PMID 21501669)
- Mifepristone inhibits the reaction [Progesterone promotes the reaction [Halothane results in increased expression of IL17A protein]] (PMID 21501669)
- Progesterone promotes the reaction [Halothane results in increased expression of IL17A protein] (PMID 21501669)
- Dantrolene inhibits the reaction [Halothane results in increased expression of IL1B mRNA] (PMID 32795494)
- Estradiol inhibits the reaction [Halothane results in increased expression of IL1B mRNA] (PMID 21501669)
- Fulvestrant inhibits the reaction [Estradiol inhibits the reaction [Halothane results in increased expression of IL1B mRNA]] (PMID 21501669)
- Mifepristone inhibits the reaction [Progesterone promotes the reaction [Halothane results in increased expression of IL1B mRNA]] (PMID 21501669)
- Progesterone promotes the reaction [Halothane results in increased expression of IL1B mRNA] (PMID 21501669)
- [Ryanodine co-treated with Halothane] results in increased expression of IL1B mRNA (PMID 32795494)
- Estradiol inhibits the reaction [Halothane results in increased expression of IL6 mRNA] (PMID 21501669)
- Fulvestrant inhibits the reaction [Estradiol inhibits the reaction [Halothane results in increased expression of IL6 mRNA]] (PMID 21501669)
- Mifepristone inhibits the reaction [Progesterone promotes the reaction [Halothane results in increased expression of IL6 mRNA]] (PMID 21501669)
- Progesterone promotes the reaction [Halothane results in increased expression of IL6 mRNA] (PMID 21501669)
- Ryanodine promotes the reaction [Halothane results in increased expression of ITGAM mRNA] (PMID 32795494)
- KCNJ2 affects the susceptibility to Halothane (PMID 17546530)
- Dantrolene inhibits the reaction [Halothane results in increased expression of LY6G mRNA] (PMID 32795494)
- Ryanodine promotes the reaction [Halothane results in increased expression of LY6G mRNA] (PMID 32795494)
- [Progesterone co-treated with Halothane] results in increased phosphorylation of MAPK1 protein (PMID 22157104)
- U 0126 inhibits the reaction [[Progesterone co-treated with Halothane] results in increased phosphorylation of MAPK1 protein] (PMID 22157104)
- [Progesterone co-treated with Halothane] results in increased phosphorylation of MAPK3 protein (PMID 22157104)
- U 0126 inhibits the reaction [[Progesterone co-treated with Halothane] results in increased phosphorylation of MAPK3 protein] (PMID 22157104)
- PRF1 protein affects the susceptibility to Halothane (PMID 21245496)
- Dantrolene inhibits the reaction [Halothane results in increased expression of S100A8 mRNA] (PMID 32795494)
- Ryanodine promotes the reaction [Halothane results in increased expression of S100A8 mRNA] (PMID 32795494)
- Dantrolene inhibits the reaction [Halothane results in increased expression of S100A9 mRNA] (PMID 32795494)
- Ryanodine promotes the reaction [Halothane results in increased expression of S100A9 mRNA] (PMID 32795494)
- Halothane results in increased expression of and results in increased phosphorylation of STAT3 protein (PMID 24598351)
- Dantrolene inhibits the reaction [Halothane results in increased expression of TNF mRNA] (PMID 32795494)
- Estradiol inhibits the reaction [Halothane results in increased expression of TNF mRNA] (PMID 21501669)
- Fulvestrant inhibits the reaction [Estradiol inhibits the reaction [Halothane results in increased expression of TNF mRNA]] (PMID 21501669)
- Mifepristone inhibits the reaction [Halothane results in increased expression of TNF mRNA] (PMID 22157104)
- Mifepristone inhibits the reaction [Progesterone promotes the reaction [Halothane results in increased expression of TNF mRNA]] (PMID 21501669)
- Progesterone promotes the reaction [Halothane results in increased expression of TNF mRNA] (PMID 21501669)
- Ryanodine promotes the reaction [Halothane results in increased expression of TNF mRNA] (PMID 32795494)
- Dantrolene inhibits the reaction [Halothane results in increased expression of VCAM1 mRNA] (PMID 32795494)
- Ryanodine promotes the reaction [Halothane results in increased expression of VCAM1 mRNA] (PMID 32795494)

Effects on cell and tissue processes:
- Halothane affects calcium ion homeostasis, in Plasma (PMID 32795494)
- Halothane affects calcium ion homeostasis, in Liver, Microsomes (PMID 32795494)
- Halothane affects cellular calcium ion homeostasis, in Liver, Mitochondria (PMID 32795494)
- Halothane affects excitatory postsynaptic potential, in Hippocampus (PMID 9756375)
- Halothane affects glutathione metabolic process, in Liver (PMID 32795494)
- [Halothane affects glutathione metabolic process] which results in decreased abundance of Glutathione, in Liver (PMID 32795494)
- [Halothane affects glutathione metabolic process] which results in increased abundance of Glutathione Disulfide, in Liver (PMID 32795494)
- [Halothane co-treated with Dantrolene] affects glutathione metabolic process, in Liver (PMID 32795494)
- [[Halothane co-treated with Dantrolene] affects glutathione metabolic process] which results in increased abundance of Glutathione Disulfide, in Liver (PMID 32795494)
- [Halothane co-treated with Ryanodine] affects glutathione metabolic process, in Liver (PMID 32795494)
- [[Halothane co-treated with Ryanodine] affects glutathione metabolic process] which results in decreased abundance of Glutathione, in Liver (PMID 32795494)
- [[Halothane co-treated with Ryanodine] affects glutathione metabolic process] which results in increased abundance of Glutathione Disulfide, in Liver (PMID 32795494)
- Dantrolene inhibits the reaction [Halothane results in increased neutrophil migration], in Liver (PMID 32795494)
- Halothane results in increased neutrophil migration, in Liver (PMID 32795494)
- Ryanodine promotes the reaction [Halothane results in increased neutrophil migration], in Liver (PMID 32795494)
